# Sap155p/Sit4p complex
Organism: Saccharomyces cerevisiae S288C
Source: CYC2008 curated catalogue

Subunits:
- SAP155
- SIT4

Method: Affinity Capture-Western
References: PMID 8649382